This is the referral pathway for prehabilitation for patients at this comprehensive cancer center
Frequency of Sarcopenia, Sarcopenic Obesity, and Changes in Physical Function in Surgical Oncology Patients Referred for Prehabilitation. An Ngo-Huang, et al. Integr Cancer Ther. 2021;20:15347354211000118. PMC8040607, F2

This is the referral pathway for prehabilitation for patients at this comprehensive cancer center. Patients may be referred directly by the surgical oncology, medical oncology teams, internal medicine perioperative clinic, or anesthesiology preoperative assessment clinic with the primary goal of preparing patients for surgery.Abbreviations: PM&R, physical medicine and rehabilitation; RN, registered nurse; PT, physical therapist.
